# Aumolertinib (USAN/INN)
KEGG drug D12258

[Properties]
- Formula: C30H35N7O2
- Exact mass: 525.2852
- Mol weight: 525.64

[Efficacy]
- Antineoplastic

[Targets]
- EGFR* [HSA_VAR:1956v2]

[Pathways of the targets]
- EGFR tyrosine kinase inhibitor resistance (hsa01521)
- MAPK signaling pathway (hsa04010)
- ErbB signaling pathway (hsa04012)
- Pathways in cancer (hsa05200)

[Class]
- Antineoplastic
- DG01918  Tyrosine kinase inhibitor
- DG01917  Receptor tyrosine kinase inhibitor
- DG03162  EGFR inhibitor

[Classification]
- Anatomical Therapeutic Chemical (ATC) classification > L ANTINEOPLASTIC AND IMMUNOMODULATING AGENTS > L01 ANTINEOPLASTIC AGENTS > L01E PROTEIN KINASE INHIBITORS > L01EB Epidermal growth factor receptor (EGFR) tyrosine kinase inhibitors > L01EB11 Aumolertinib
- Drug groups > Antineoplastic > DG01918  Tyrosine kinase inhibitor > DG01917  Receptor tyrosine kinase inhibitor > DG03162  EGFR inhibitor > DG03209  Aumolertinib
- Target-based classification of drugs > Protein kinases > Receptor tyrosine kinases (RTK) > EGFR family > EGFR* [HSA_VAR:1956v2]

[Comment]
- ATC code: L01EB11
- Chemical structure group: DG03209

[Cross-references]
- CAS: 1899921-05-1
- PubChem: 497620671
